Delta(14)-sterol reductase (ERG24, UniProt P32462)

Organism: Saccharomyces cerevisiae S288C
EC: 1.3.1.70

Function:
Reduces the C14=C15 double bond of 4,4-dimethyl-cholesta-8,14,24-trienol to produce 4,4-dimethyl-cholesta-8,24-dienol.

Reactions catalysed:
4,4-Dimethylcholesta-8,14,24-trienol + NADPH => 4,4-Dimethyl-5a-cholesta-8,24-dien-3-b-ol + NADP